# small subunit ribosomal protein S25e
KEGG ortholog K02975
Symbol: RP-S25e, RPS25

## Pathways
- Ribosome (map03010)
- Coronavirus disease - COVID-19 (map05171)

## Genes in model organisms
- Homo sapiens (human): RPS25
- Mus musculus (house mouse): Gm12643, Gm4963, Gm6988, Rps25
- Drosophila melanogaster (fruit fly): RpS25
- Caenorhabditis elegans (nematode): rps-25
- Saccharomyces cerevisiae (budding yeast): RPS25A, RPS25B
- Arabidopsis thaliana (thale cress): AT2G16360, AT2G21580, AT4G34555, AT4G39200
- Rattus norvegicus (rat): Rps25, Rps25l2, Rps25l3, Rps25-ps11
- Schizosaccharomyces pombe (fission yeast): rps2501, rps2502
- Oryza sativa japonica (Japanese rice): 4346314, 4347899, 4349810
